BioModels BIOMD0000000008: Gardner1998 - Cell Cycle Goldbeter

Organism: Amphibia
Publication: PMID 9826676
Annotated as: GO:0000278, Reactome REACT_152

Gardner1998 - Cell Cycle Goldbeter
Mathematical modeling of cell division cycle (CDC) dynamics.
The SBML file has been generated by MathSBML 2.6.0.p960929 (Prerelease Version of 29-Sept-2006) 1-October-2006 15:36:36.076517.
This model is described in the article:
A theory for controlling cell cycle dynamics using a reversibly binding inhibitor.
Gardner TS, Dolnik M, Collins JJ.
Proc. Natl. Acad. Sci. U.S.A. 1998 Nov; 95(24): 14190-14195
Abstract:
We demonstrate, by using mathematical modeling of cell division cycle (CDC) dynamics, a potential mechanism for precisely controlling the frequency of cell division and regulating the size of a dividing cell. Control of the cell cycle is achieved by artificially expressing a protein that reversibly binds and inactivates any one of the CDC proteins. In the simplest case, such as the checkpoint-free situation encountered in early amphibian embryos, the frequency of CDC oscillations can be increased or decreased by regulating the rate of synthesis, the binding rate, or the equilibrium constant of the binding protein. In a more complex model of cell division, where size-control checkpoints are included, we show that the same reversible binding reaction can alter the mean cell mass in a continuously dividing cell. Because this control scheme is general and requires only the expression of a single protein, it provides a practical means for tuning the characteristics of the cell cycle in vivo.

Compartments: Cell (size 1) GO:0005737

Species
- cyclin: symbol C; initial 0; InterPro IPR006670
- protease: symbol X; initial 0; GO:0008233
- cdc2k: symbol M; initial 0; UniProt P35567 cdk1-a; UniProt P24033 cdk1-b
- cyclin inhibitor: symbol Y; initial 1
- complex inhibitor-cyclin: symbol Z; initial 1; InterPro IPR006670

Reactions
1. creation of cyclin: (nothing) => cyclin
   rate = vi
   with vi = 0.1
   GO:0006412
2. cdc2 kinase triggered degration of cyclin: cyclin => (nothing)
   modifier: protease (raises the rate)
   rate = C * k1 * X * (C + K5)^(-1)
   with k1 = 0.5, K5 = 0.02
   GO:0008054
3. default degradation of cyclin: cyclin => (nothing)
   rate = C * kd
   with kd = 0.02
   GO:0008054
4. activation of cdc2 kinase: (nothing) => cdc2k
   rate = (1 + (-1) * M) * V1 * (K1 + (-1) * M + 1)^(-1)
   with K1 = 0.1
   GO:0045737
5. deactivation of cdc2 kinase: cdc2k => (nothing)
   rate = M * V2 * (K2 + M)^(-1)
   with V2 = 0.25, K2 = 0.1
   GO:0045736
6. activation of cyclin protease: (nothing) => protease
   rate = V3 * (1 + (-1) * X) * (K3 + (-1) * X + 1)^(-1)
   with K3 = 0.2
7. deactivation of cyclin protease: protease => (nothing)
   rate = V4 * X * (K4 + X)^(-1)
   with K4 = 0.1, V4 = 0.1
8. reaction8: cyclin + cyclin inhibitor => complex inhibitor-cyclin
   rate = a1 * C * Y
   with a1 = 0.05
9. reaction9: complex inhibitor-cyclin => cyclin + cyclin inhibitor
   rate = a2 * Z
   with a2 = 0.05
   GO:0043241
10. desinhibition of cyclin: complex inhibitor-cyclin => cyclin
   rate = alpha * d1 * Z
   with alpha = 0.1, d1 = 0.05
   GO:0044257
11. degradation of inhibited cyclin: complex inhibitor-cyclin => cyclin inhibitor
   rate = alpha * kd * Z
   with kd = 0.02, alpha = 0.1
   GO:0008054
12. creation of cyclin inhibitor: (nothing) => cyclin inhibitor
   rate = vs
   with vs = 0.2
   GO:0006412
13. degradation of cyclin inhibitor: cyclin inhibitor => (nothing)
   rate = d1 * Y
   with d1 = 0.05
   GO:0044257

Rules and equations
- V1 = C * V1p * (C + K6)^(-1)
- V3 = M * V3p

Parameters
K6 = 0.3; V1p = 0.75; V3p = 0.3